polysaccharide peptide
Homo sapiens, Comparative Toxicogenomics Database, MeSH C093216

Polysaccharide peptide results in increased expression of protein:
- BAX (PMID 18292947)

Polysaccharide peptide results in decreased expression of protein:
- BCL2L1 (PMID 18292947)
